Chlorpyrifos
Cavia, Comparative Toxicogenomics Database, MeSH D004390

Chlorpyrifos results in increased activity of protein:
- TGM2 (PMID 20637855)
